MNXR135181: Androstenedione,reduced-adrenal-ferredoxin:oxygen oxidoreductase (11-hydroxylating)

Reaction: an oxidized adrenodoxin + 11beta-hydroxyandrost-4-ene-3,17-dione + H2O = androst-4-ene-3,17-dione + O2 + a reduced  adrenodoxin
Not balanced or not checked.
Compounds:
- an oxidized adrenodoxin (MNXM1195; metacycM:Oxidized-adrenal-ferredoxins), Fe2S2*8, charge 2, SMILES [*][*][Fe+3]1([*][*])[S-2][Fe+3]([*][*])([*][*])[S-2]1
- 11beta-hydroxyandrost-4-ene-3,17-dione (MNXM2593; chebi:27967), C19H26O3, charge 0, SMILES C[C@]12CCC(=O)C=C1CC[C@@H]1[C@@H]2[C@@H](O)C[C@]2(C)C(=O)CC[C@@H]12
- H2O (WATER; mnx:WATER), H2O, charge 0, SMILES [H]O[H]
- androst-4-ene-3,17-dione (MNXM730402; chebi:16422), C19H26O2, charge 0, SMILES C[C@]12CCC(=O)C=C1CC[C@@H]1[C@@H]2CC[C@]2(C)C(=O)CC[C@@H]12
- O2 (MNXM735438; chebi:15379), O2, charge 0, SMILES O=O
- a reduced  adrenodoxin (MNXM804; metacycM:Reduced-adrenal-ferredoxins), Fe2S2*8, charge 1, SMILES [*][*][Fe+2]1([*][*])[S-2][Fe+3]([*][*])([*][*])[S-2]1
EC numbers: 1.14.15.4 (steroid 11beta-monooxygenase)

The same reaction in each source database:
- ModelSEED rxn06229 (Androstenedione,reduced-adrenal-ferredoxin:oxygen oxidoreductase (11-hydroxylating); Androstenedione,reduced-adrenal-ferredoxin:oxygen oxidoreductase; R02725): O2 + Androstenedione + Reduced adrenodoxin = H2O + 4-Androsten-11beta-ol-3,17-dione + Oxidized adrenodoxin
